Kinetic measurements of one enzymatic reaction
Triticum aestivum: caffeoyl-CoA O-methyltransferase (EC 2.1.1.104), OMT2 (Q38J50). Source: Characterization of a caffeic acid 3-O-methyltransferase from wheat and its function in lignin biosynthesis (PMID 17976886).
  - forward direction; rate law Michaelis-Menten; recombinant; 30 °C; Km(5-Hydroxyferuloyl-CoA) 9.517e-05 ± 1.01e-05 M, kcat/Km(5-Hydroxyferuloyl-CoA) 5.475e+05 M^-1 s^-1, concentration(S-Adenosyl-L-methionine) 0.0006 M, Vmax 1.28e-06 ± 2e-07 katal g^-1

Reaction: S-Adenosyl-L-methionine + 5-Hydroxyferuloyl-CoA <-> S-Adenosyl-L-homocysteine + Sinapoyl-CoA (SABIO-RK)
Pathways: Biosynthesis of secondary metabolites; Metabolic pathways; Phenylpropanoid biosynthesis
KEGG Reaction: R06578